Physiological and transcriptome analysis elucidates the metabolic mechanism of versatile Porphyridium purpureum under nitrogen deprivation for exopolysaccharides accumulation
Physiological and transcriptome analysis elucidates the metabolic mechanism of versatile Porphyridium purpureum under nitrogen deprivation for exopolysaccharides accumulation. Liang Ji, et al. Bioresour Bioprocess. 2021 Dec;8(1):73. PMC10991915, F6

The proposed n-6 PUFAs synthesis pathway in P. purpureum. Dotted and solid lines in blue represent the n-3 and n-6 pathways reported in literature, respectively, while solid lines in black represent the PUFAs synthesis pathway proposed in this paper. The yellow solid boxes represent free fatty acids detected in this study, while the empty boxes represent lipids detected in the literature. Des, desaturase; Elo, elongase; PC, phosphatidylcholine; DAG, diacylglycerol; TAG, triacylglycerol; MGDG, monogalatosyl diglyceride; 16:0, C16:0; 16:1, C16:1(9); 18:0, C18:0; 18:1, C18:1(9); 18:2ω6, C18:2 (9,12); 18:3ω3, C18:2 (9,12,15); 18:3ω6, C18:3 (6,9,12); 18:4ω3, C18:4 (6,9,12,15); 20:2ω6, C20:2 (11,14); 20:3ω6, C20:3 (8,11,14); 20:4ω3, C20:4 (8,11,14,17); 20:4ω6, C20:4 (5,8,11,14); 20:5ω3, C20:5 (5,8,11,14,17)
